glucose degradation (oxidative)

Organisms with evidence: Escherichia coli str. K-12 substr. MG1655, Zymomonas mobilis, Pseudomonas fluorescens, Pantoea cypripedii
Source: MetaCyc

Steps:
1. a ubiquinone + D-glucopyranose [out] => an ubiquinol + D-glucono-1,5-lactone [out] (EC 1.1.5.2; RXN0-6373)
   enzyme: glucose dehydrogenase [Escherichia coli], encoded by gcd (b0124); cofactors: ubiquinone-8, pyrroloquinoline quinone, Mg2+; inhibited by L-xylose (competitive), D-arabinose (competitive), β-L-ribofuranse (competitive), α-D-lyxopyranose (competitive); located in periplasm (sensu Gram-negative Bacteria), inner membrane (sensu Gram-negative Bacteria)
   enzyme: D-glucose dehydrogenase, gene not recorded (protein quinoprotein glucose dehydrogenase); cofactors: pyrroloquinoline quinone; inhibited by 1,4-benzoquinone
2. D-glucono-1,5-lactone + H2O => H+ + D-gluconate (EC 3.1.1.17; GLUCONOLACT-RXN; spontaneous)
   enzyme: gluconolactonase, gene not recorded; inhibited by EDTA
   enzyme: gluconolactonase [Zymomonas mobilis], encoded by gnl (ZMO1649)
3. D-gluconate + an oxidized unknown electron carrier => 2-keto-D-gluconate + a reduced unknown electron carrier (EC 1.1.99.3; GLUCONATE-2-DEHYDROGENASE-RXN)
   enzyme: D-gluconate dehydrogenase [Pseudomonas fluorescens], encoded by gadh1 (Q4KKM7) + gadh2 (Q4KKM6) + gadh3 (Q4KKM8); cofactors: 8α-(N(3)-histidyl)riboflavin
   enzyme: gluconate 2-dehydrogenase [Pantoea cypripedii], encoded by gadh3 (O34213) + gadh2 (O34215) + gadh1 (O34214)
4. 2-keto-D-gluconate + ATP => H+ + 2-dehydro-6-phospho-D-gluconate + ADP (EC 2.7.1.13; DEHYDOGLUCONOKINASE-RXN)
   enzyme: 2-ketogluconokinase, gene not recorded; activated by Mn2+, Mg2+
5. 2-dehydro-6-phospho-D-gluconate + NAD(P)H + H+ => D-gluconate 6-phosphate + NAD(P)+ (EC 1.1.1.43; 1.1.1.43-RXN)
   enzyme: 2-keto-6-phosphogluconate reductase, gene not recorded; inhibited by p-chloromercuribenzoate

Genes (5): gcd, gnl, gadh1, gadh2, gadh3

Identifier: DHGLUCONATE-PYR-CAT-PWY
Synonyms: glucose degradation (oxidative),2-dehydro-D-gluconate pyruvate catabolism,2-dehydro-D-gluconate pyruvate degradation,2-dehydro-D-gluconate degradation
Pathway class: Uronic Acid Degradation; Sugar Degradation
Linked pathways: D-gluconate 6-phosphate -> Entner-Doudoroff shunt
Expected taxonomic range: Bacteria
